Organism: Escherichia coli K-12
Assembly: Heterotetramer

Components:
1. iron(3+) (CHEBI:29034), 4 copies
2. nrdF (Ribonucleoside-diphosphate reductase 2 subunit beta, UniProt P37146), 2 copies
3. nrdE (Ribonucleoside-diphosphate reductase 2 subunit alpha, UniProt P39452), 2 copies

EC: 1.17.4.1
Rhea reactions: RHEA:23252
Evidence: biological system reconstruction evidence based on paralogy evidence used in manual assertion (ECO:0005546)
References: PMID 22160671

Complex: Ribonucleoside-diphosphate reductase 2 complex
Complex Portal accession: CPX-5157
Also called: Ribonucleotide reductase 2 complex; Ribonucleotide-diphosphate reductase complex

Catalyzes the reduction of ribonucleotides to the corresponding deoxyribonucleotides, an essential step in the de novo synthesis of monomeric precursors for DNA replication and repair. The binding of effector dATP alters the active site to select for pyrimidines over purines, whereas effectors dGTP and TTP select for substrates ADP and GDP, respectively.

Properties: The active alpha(2)beta(2) complex has a compact structure that can be reversibly converted via a dynamic conformational rearrangement to an inactive alpha(4)beta(4) state in the presence of elevated deoxyATP. The homodimeric alpha-2 subunit contains the active site, where ribonucleotide reduction occurs, and two types of allosteric effector binding sites. One effector site tunes the specificity for all four ribonucleotide substrates in response to intracellular levels of deoxyribonucleoside 5′-triphosphates (dATP, dTTP, dGTP) and ATP. The second effector site controls the rate of reduction, binding ATP to turn the enzyme on or dATP to turn it off, thus reducing enzyme activity through a negative feedback mechanism. The beta-2 subunit, nrdF, harbors the essential diferric-tyrosyl radical (Tyr-105) active site residue that initiates radical chemistry. The alpha(4)beta(4) complex induced by the negative effector, dATP, is a ring-like structure composed of alternating alpha(2) and beta(2) subunits.

Gene Ontology: purine nucleotide binding (GO:0017076); pyrimidine nucleotide binding (GO:0019103); ribonucleoside-diphosphate reductase complex (GO:0005971); ribonucleoside diphosphate metabolic process (GO:0009185); 2'-deoxyribonucleotide biosynthetic process (GO:0009265); ribonucleoside-diphosphate reductase activity, thioredoxin disulfide as acceptor (GO:0004748)